# Ent-copalyl diphosphate synthase, chloroplastic (GA1, UniProt Q38802)

Organism: Arabidopsis thaliana
EC: 5.5.1.13

## Function
Catalyzes the conversion of geranylgeranyl diphosphate to the gibberellin precursor ent-copalyl diphosphate.

## Reactions catalysed
Geranyl-PP => Copalyl diphosphate
Geranylgeranyl-PP => Ent-copalyl diphosphate
Geranylgeranyl-PP => ent-Copalyl diphosphate